Type: protein
Organism: Homo sapiens

Targets:
- [this protein] destabilizes AXIN1 by ubiquitination. PMID 21478859
- [this protein] down-regulates the quantity of AXIN1 by ubiquitination. PMID 21799911
- [this protein] down-regulates the quantity of AXIN2 by ubiquitination. PMID 21799911
- [this protein] destabilizes AXIN2 by ubiquitination. PMID 21478859
- [this protein] destabilizes BLZF1 by ubiquitination. PMID 21478859
- [this protein] destabilizes CASC3 by ubiquitination. PMID 21478859
- [this protein] down-regulates the quantity of GSK3B/Axin/APC (complex) by ubiquitination. PMID 21799911
- [this protein] down-regulates the quantity of [this protein] by ubiquitination. PMID 21799911
- [this protein] down-regulates the quantity of TNKS by ubiquitination. PMID 21799911
- [this protein] down-regulates the quantity of TNKS2 by ubiquitination. PMID 21799911

Regulator: RNF146
Identifier: Q9NTX7
Protein name: E3 ubiquitin-protein ligase RNF146